Caption: a Mitochondrial membrane potential (ΔΨ) directs PINK1 towards OMM. PINK1 is continuously imported into mitochondria through the TOM/TIM complexes and subsequently targeting signal is cleaved and degraded by PARL and MPP, respectively. The truncated PINK1 is degraded by the ubiquitin proteasome system; b collapse of ΔΨ blocks the TOM/TIM import pathway. PINK1 becomes stable on the OMM and recruits Parkin and activates its E3 ubiquitin ligase activity through the phosphorylation of Parkin on Ser65
Paper: Parkinson Disease from Mendelian Forms to Genetic Susceptibility: New Molecular Insights into the Neurodegeneration Process. Amin Karimi-Moghadam, et al. Cell Mol Neurobiol. 2018;38(6):1153-1178. PMC6061130, F2
Pathway figure: a Mitochondrial membrane potential (ΔΨ) directs PINK1 towards OMM
